MNXR144413: sucrose synthase

Reaction: UDP + alpha-D-Glucopyranosyl-alpha-D-lyxopyranoside = UDP-alpha-D-glucose + D-lyxose
Not balanced or not checked.
Compounds:
- UDP (MNXM1102128; chebi:58223), C9H11N2O12P2, charge -3, SMILES O=C1C=CN([C@@H]2O[C@H](COP(=O)([O-])OP(=O)([O-])[O-])[C@@H](O)[C@H]2O)C(=O)N1
- alpha-D-Glucopyranosyl-alpha-D-lyxopyranoside (MNXM166954; sabiorkM:29342)
- UDP-alpha-D-glucose (MNXM1364019; chebi:58885), C15H22N2O17P2, charge -2, SMILES O=C1C=CN([C@@H]2O[C@H](COP(=O)([O-])OP(=O)([O-])O[C@H]3O[C@H](CO)[C@@H](O)[C@H](O)[C@H]3O)[C@@H](O)[C@H]2O)C(=O)N1
- D-lyxose (MNXM1368630; chebi:16789), C5H10O5, charge 0, SMILES O=C[C@@H](O)[C@@H](O)[C@H](O)CO
EC numbers: 2.4.1.13 (sucrose synthase)

The same reaction in each source database:
- SABIO-RK 13766: UDP-D-glucose + D-Lyxose = UDP + alpha-D-Glucopyranosyl-alpha-D-lyxopyranoside
